MNXR170493: reaction in the MetaNetX namespace

Reaction: [phosphate](n+1) (MNXM1088883) + UDP (MNXM1102128) = [phosphate](n) (MNXM1088996) + UTP (MNXM1101474)
Not balanced or not checked.
Compounds:
- [phosphate](n+1) (MNXM1088883; rheaP:14280)
- UDP (MNXM1102128; chebi:58223), C9H11N2O12P2, charge -3, SMILES O=C1C=CN([C@@H]2O[C@H](COP(=O)([O-])OP(=O)([O-])[O-])[C@@H](O)[C@H]2O)C(=O)N1
- [phosphate](n) (MNXM1088996; rheaP:9859)
- UTP (MNXM1101474; chebi:46398), C9H11N2O15P3, charge -4, SMILES O=C1C=CN([C@@H]2O[C@H](COP(=O)([O-])OP(=O)([O-])OP(=O)([O-])[O-])[C@@H](O)[C@H]2O)C(=O)N1

The same reaction in each source database:
- Rhea 55404: [phosphate](n) + UTP = [phosphate](n+1) + UDP
